Allylamine
Rattus norvegicus, Comparative Toxicogenomics Database, MeSH D000499

Allylamine results in increased expression of mRNA:
- Actb, Agrn, Anxa5, Ccnd3, Col1a1, mt-Co1, Cyb5a, Ddah1, Dnase1, Emb, Gsta2, Hbb-b1, Inpp1, Itga1, Line, Polb, Rheb, Rps29, Sod2, Spp1, St6gal1, Syngr2, Tpm1 (PMID 15910882)
- Bcat1, Fhl1, Lmcd1, Rnd1, Serpine1, Tgfb2, Timp1 (PMID 23558518)
- Itga7 (PMID 14988073)
- Mir21 (PMID 29355689)

Allylamine affects the expression of mRNA:
- Agxt, Aldh6a1, Aoc1, Avp, Bco1, Cstb, Ctbp1, Got2, Hoxa2, Metap2, Ndrg4, Ralgds, Rgs19, Rps15, Slc14a2, Sod1 (PMID 15910882)

Allylamine results in increased expression of protein:
- Itga1, Spp1, Tpm1 (PMID 15910882)
- Cdkn1a, Cdkn1b (PMID 15048878)
- Fabp3, Tnni3 (PMID 22878004)
- Itga7 (PMID 14988073)
- Stat3 (PMID 29355689)

Allylamine results in increased activity of protein:
- Mapk1, Mapk3 (PMID 15048878)

Allylamine results in decreased expression of mRNA:
- Itga4 (PMID 15698866)

Allylamine results in decreased expression of protein:
- Itga4 (PMID 15698866)

Allylamine results in increased expression of:
- Mir208a (PMID 26454886)

Interactions in context:
- AOC3 protein affects the metabolism of Allylamine (PMID 11543647)
- AOC3 protein affects the metabolism of and results in increased oxidation of Allylamine (PMID 10406932)
- AOC3 protein results in decreased susceptibility to Allylamine (PMID 10406932)
- pyrrolidine dithiocarbamic acid inhibits the reaction [Allylamine results in increased expression of CDKN1A protein] (PMID 15048878)
- pyrrolidine dithiocarbamic acid inhibits the reaction [Allylamine results in increased expression of CDKN1B protein] (PMID 15048878)
- GSTA4 protein results in decreased susceptibility to Allylamine (PMID 10406932)
- Acetylcysteine inhibits the reaction [Allylamine results in increased expression of LINE mRNA] (PMID 15910882)
- Hydrogen Peroxide inhibits the reaction [Allylamine results in increased expression of LINE mRNA] (PMID 15910882)
- Acetylcysteine inhibits the reaction [Allylamine results in increased expression of SPP1 mRNA] (PMID 15910882)
- Hydrogen Peroxide inhibits the reaction [Allylamine results in increased expression of SPP1 mRNA] (PMID 15910882)
- Acetylcysteine inhibits the reaction [Allylamine results in increased expression of TPM1 mRNA] (PMID 15910882)
- Hydrogen Peroxide inhibits the reaction [Allylamine results in increased expression of TPM1 mRNA] (PMID 15910882)
